styrofoam
Homo sapiens, Comparative Toxicogenomics Database, MeSH C024075

Styrofoam analog results in increased expression of protein:
- C3, C5, ITGAM (PMID 19428933)

Styrofoam analog results in decreased activity of protein:
- CYP2C9, CYP2D6, CYP3A4 (PMID 19909766)

Styrofoam analog results in increased secretion of protein:
- PF4, PPBP (PMID 19428933)

Styrofoam analog affects the activity of protein:
- CYP1A2 (PMID 19909766)

Styrofoam results in increased expression of protein:
- SELP (PMID 21123846)

Interactions in context:
- styrofoam analog promotes the reaction [Cimetidine results in decreased activity of CYP1A2 protein] (PMID 19909766)
- styrofoam analog promotes the reaction [Cimetidine results in decreased activity of CYP2C9 protein] (PMID 19909766)
- styrofoam analog promotes the reaction [Cimetidine results in decreased activity of CYP2D6 protein] (PMID 19909766)
- styrofoam analog promotes the reaction [Cimetidine results in decreased activity of CYP3A4 protein] (PMID 19909766)
